# Cytochrome c oxidase subunit 8C, mitochondrial (gene COX8C, UniProt Q7Z4L0, HMDBP03299, locus 14q32.12); also called COX VIII-3, Cytochrome c oxidase polypeptide 8 isoform 3, Cytochrome c oxidase polypeptide VIII isoform 3, Cytochrome c oxidase subunit 8-3

Organism: Homo sapiens
Type: enzyme
Location: Mitochondrion inner membrane
General function: Involved in cytochrome-c oxidase activity
Specific function: This protein is one of the nuclear-coded polypeptide chains of cytochrome c oxidase, the terminal oxidase in mitochondrial electron transport
Domains: COX8 (PF02285)

## Associated metabolites
Oxygen; Water

## Gene Ontology
Function: catalytic activity; heme-copper terminal oxidase activity; cytochrome-c oxidase activity; oxidoreductase activity

## References
PMID 15489334, PMID 12909344